GRIK3+GRIK4
Organism: Homo sapiens
Identifier: complex of Q13003_Q16099

Regulation collected from pathway and interaction resources:
1. GLS2+SLC17A6 complex acts on GRIK3+GRIK4 [CellChatDB, CellPhoneDB; PMID 24155668, 31776169, 32594024]
2. GLS2+SLC17A7 complex acts on GRIK3+GRIK4 [CellChatDB, CellPhoneDB; PMID 24155668, 31776169, 32594024]
3. GLS2+SLC17A8 complex acts on GRIK3+GRIK4 [CellChatDB, CellPhoneDB; PMID 24155668, 31776169, 32594024]
4. GLS2+SLC1A1 complex acts on GRIK3+GRIK4 [CellChatDB, CellPhoneDB; PMID 24155668, 31776169, 32594024]
5. GLS2+SLC1A2 complex acts on GRIK3+GRIK4 [CellChatDB, CellPhoneDB; PMID 24155668, 31776169, 32594024]
6. GLS2+SLC1A3 complex acts on GRIK3+GRIK4 [CellChatDB, CellPhoneDB; PMID 24155668, 31776169, 32594024]
7. GLS2+SLC1A6 complex acts on GRIK3+GRIK4 [CellChatDB, CellPhoneDB; PMID 24155668, 31776169, 32594024]
8. GLS2+SLC1A7 complex acts on GRIK3+GRIK4 [CellChatDB, CellPhoneDB; PMID 24155668, 31776169, 32594024]
9. GLS+SLC17A6 complex acts on GRIK3+GRIK4 [CellChatDB, CellPhoneDB; PMID 24155668, 31776169, 32594024]
10. GLS+SLC17A7 complex acts on GRIK3+GRIK4 [CellChatDB, CellPhoneDB; PMID 24155668, 31776169, 32594024]
11. GLS+SLC17A8 complex acts on GRIK3+GRIK4 [CellChatDB, CellPhoneDB; PMID 24155668, 31776169, 32594024]
12. GLS+SLC1A1 complex acts on GRIK3+GRIK4 [CellChatDB, CellPhoneDB; PMID 24155668, 31776169, 32594024]
13. GLS+SLC1A2 complex acts on GRIK3+GRIK4 [CellChatDB, CellPhoneDB; PMID 24155668, 31776169, 32594024]
14. GLS+SLC1A3 complex acts on GRIK3+GRIK4 [CellChatDB, CellPhoneDB; PMID 24155668, 31776169, 32594024]
15. GLS+SLC1A6 complex acts on GRIK3+GRIK4 [CellChatDB, CellPhoneDB; PMID 24155668, 31776169, 32594024]
16. GLS+SLC1A7 complex acts on GRIK3+GRIK4 [CellChatDB, CellPhoneDB; PMID 24155668, 31776169, 32594024]

Intercellular roles and location: cell surface, ion channel, plasma membrane, receptor, transmembrane, transporter